Pathway figure: TOR in the immune system
Paper: TOR in the immune system. Koichi Araki, et al. Curr Opin Cell Biol. ;23(6):707-715. PMC3241972, F1
Candidate Homo sapiens genes, from OCR of the figure and alias matching: TSC1, TSC2, RHEB, RICTOR, DEPTOR, MTOR, MLST8, EIF4E
Candidate Mus musculus genes, from OCR of the figure and alias matching: Tsc1, Tsc2, Rheb, Rictor, Deptor, Mtor, Mlst8, Eif4e

Caption: mTOR regulates many cellular activities through two distinct complexes; mTORC1 and mTORC2. mTORC1 is inhibited by the rapamycin-FKBP12 complex. mTORC2 is usually insensitive to rapamycin, but prolonged treatment decreases the mTORC2 activity in some cells. The ribosome is recently found to regulate activation of mTORC2 []. Arrows and bars represent activation and inhibition, respectively.
